Tigecycline
Rattus norvegicus, Comparative Toxicogenomics Database, MeSH D000078304

Interactions in context:
- Tigecycline inhibits the reaction [Lipopolysaccharides results in increased expression of BAD protein] (PMID 23200736)
- Tigecycline inhibits the reaction [Lipopolysaccharides results in decreased expression of BCL2 protein] (PMID 23200736)
- Tigecycline inhibits the reaction [Lipopolysaccharides results in increased activity of CASP3 protein] (PMID 23200736)
- Tigecycline inhibits the reaction [Lipopolysaccharides affects the localization of CYCS protein] (PMID 23200736)
- Tigecycline inhibits the reaction [Lipopolysaccharides results in increased expression of IL1B protein] (PMID 23200736)
- Tigecycline inhibits the reaction [Lipopolysaccharides results in increased secretion of IL1B protein] (PMID 23200736)
- Tigecycline inhibits the reaction [Lipopolysaccharides results in increased expression of TNF protein] (PMID 23200736)
- Tigecycline inhibits the reaction [Lipopolysaccharides results in increased secretion of TNF protein] (PMID 23200736)
